CD300LB
Type: protein
Organism: Homo sapiens
Identifier: A8K4G0
Protein name: CMRF35-like molecule 7

Curated causal relations that act on it:
- FYN (Tyrosine-protein kinase Fyn) up-regulates the activity of CD300LB by phosphorylation at Tyr188 (EPGEQPIyMNFSEPL).
  Evidence (PMID 16920917; Chlorocebus aethiops): As CD300b phosphorylation was occurring only in the presence of both c-Fyn and DAP-12, we addressed whether tyrosine phosphorylation was required for association of CD300b and DAP-12. For this purpose, we generated a set of HA-tagged CD300b mutants affecting the transmembrane lysine (K158L), the cytoplasmic tyrosine (Y188F) or both residues. As expected, the CD300b double mutant could neither recruit DAP-12 nor become phosphorylated in the presence of c-Fyn kinase (Fig. 5⇑C). Association between CD300b and DAP-12 was maintained in absence of the c-Fyn kinase, indicating that phosphorylation of the adaptor was not essential for the formation of the complex (data not shown)